UMP biosynthesis via de novo pathway in Pseudomonas fluorescens biotype A

Class: Pyrimidine metabolism

Sub-pathway: (S)-dihydroorotate from bicarbonate
Step 2 of 3: Aspartate carbamoyltransferase catalytic subunit, gene pyrB, UniProt P56585, EC 2.1.3.2
  carbamoyl phosphate + L-aspartate = N-carbamoyl-L-aspartate + phosphate + H(+) [RHEA:20013]
  Evidence for the pathway: by sequence model
